Regulon: T-box(Ile) regulon
Species: Streptococcus pyogenes M1 GAS
Database: RegPrecise 3
Biological process: Amino acid metabolism
Effector: Ile-tRNA
Regulator family: RF00230
Regulog: T-box(Ile) - Streptococcaceae
Regulator type: RNA regulatory element
Size: 1 genes in 1 operons
Method: comparative genomics reconstruction; positions are relative to the first gene's start codon

Regulated operons:
- ileS. Element: TATCTAAATAAAGAA... at -279 (score 78.2). Genes: ileS (SPy1513): Isoleucyl-tRNA synthetase (EC 6.1.1.5).
